Pathway figure: Synthetic pathways for polar lipids
Paper: A study of archaeal enzymes involved in polar lipid synthesis linking amino acid sequence information, genomic contexts and lipid composition. Hiromi Daiyasu, et al. Archaea. 2005 Dec;1(6):399-410. PMC2685579, Figure 1
Text mining of the figure suggests these Homo sapiens genes: PSS, PC, PGP, PSD

Caption: Synthetic pathways for polar lipids. The black arrows indicate the bacterial and eukaryotic pathway, and the red arrows denote the archaeal pathway. The red striped arrows show hypothetical steps in the archaeal pathway. The names or EC numbers in rectangles indicate the enzymes responsible for the corresponding steps. Experimentally identified archaeal enzymes are indicated by characters reverse-printed on red. Bacterial and eukaryotic enzymes belonging to the CDP alcohol phosphatidyltransferase family are shown in green rectangles. Enzymes in rectangles with blue frames are involved in the synthesis of lipids with choline. Abbreviations: DHAP = dihydroxyacetonephosphate; G3PDH = sn-glycerol-3-phosphate dehydrogenase; G1PDH = sn-glycerol-1-phosphate dehydrogenase; G3P = sn-glycerol-3-phosphate; G1P = sn-glycerol-1-phosphate; GGGPS, GGGP synthase; GGGP = 3-O-geranylgeranyl-sn-glycerol phosphate; DGGGPS, DGGGP synthase; PA, phosphatidic acid; DGGGP = 2,3-di-O-geranylgeranyl-sn-glycerol phosphate; PCS = phosphatidylcholine synthase; PSS = phosphatidylserine synthase; ASS = archaetidylserine synthase; PGS = phosphatidylglycerol synthase; AGS = archaetidylglycerol synthase; PIS = phosphatidylinositol synthase; AIS = archaetidylinositol synthase; PC = phosphatidylcholine; PS = phosphatidylserine; AS = archaetidylserine; PGP = phosphatidylglycerolphosphate; AGP = archaetidylglycerolphosphate; PI =phosphatidylinositol; AI = archaetidylinositol; PSD = phosphatidylserine decarboxylase; ASD = archaetidylserine decarboxylase; PGPP = PGP phosphatase; PE = phosphatidylethanolamine; AE = archaetidylethanolamine; PG = phosphatidylglycerol; and AG = archaetidylglycerol.
